Text mining of the figure suggests these Homo sapiens genes: SLC13A4, UGP2, TNFRSF9, WDTC1, GPT

Caption: A pathway description of the differentially expressed starch metabolism-related genes and their ratios between superior and inferior spikelets at 9 DPA. The ratio means the fold difference in the respective gene expression of superior to inferior spikelets, which was calculated according to microarray data, as described in Supplementary Table S3 at JXB online.
Paper: Regulation of expression of starch synthesis genes by ethylene and ABA in relation to the development of rice inferior and superior spikelets. Guohui Zhu, et al. J Exp Bot. 2011 Jul;62(11):3907-3916. PMC3134347, F4
Pathway figure: A pathway description of the differentially expressed starch metabolism-related genes and their ratios between superior and inferior spikelets at 9 DPA
